etv7 (ZFIN:ZDB-GENE-070209-53)
GO-CAM causal activity model. Organism: Danio rerio.

Annotated activities:
- etv7 acts causally upstream of or within erythrocyte development [mutant phenotype: PMID 24357328]